glutathione biosynthesis

Organisms with evidence: Glycine max, Populus trichocarpa, Arabidopsis thaliana
Source: PlantCyc 17.0

Identifier: GLUTATHIONESYN-PWY
Pathway class: Reductant Biosynthesis
Part of: γ-glutamyl cycle
Linked pathways: glutathione -> glutathione-peroxide redox reactions -> γ-glutamyl cycle -> glutathione degradation
References: PMID 10557236, 16008521, 18096061, 9431683, 12226433, 16665956, 15012285, 16668420, 12481075, 16594069, 11402187, 7937837, 15180996, 1112810, 8612643, 8914526, 15302873, 11997376, 11489184, 1530873

Summary:
General background: The tripeptide thiol glutathione (GSH; L-γ-glutamyl-L-cysteinylglycine) is ubiquitous in the vast majority of organisms. It is considered the most abundant low-molecular weight plant thiol reaching concentrations up to 2-3 mM in the cytoplasm [PMID 11489184]. In plants glutathione is linked to many processes, particularly to such involved in protection against a variety of environmental stresses [PMID 1530873]. Glutathione is an antioxidant that counteracts reactive oxygen species thus reducing oxidative stress. It is recognized as a major player in detoxifying xenobiotics [PMID 16665956] by forming less reactive or storage conjugates catalyzed by GHS S-transferases [PMID 15012285]. Glutathione has also been reported to detoxify air pollutants such as ozone and sulfur dioxide [PMID 16668420]. GHS is discussed as important storage form of reduced sulfur regulating inter-organ sulfur allocation and its biosynthesis seems to be coupled with the sulfate assimilation pathway (see sulfate reduction II (assimilatory)) [PMID 12481075]. Moreover, glutathione appears to act as signaling compound and its homeostasis is crucial for various pathways involved in cellular defense and sulfur metabolism [PMID 11997376]. Another main function of glutathione is to dispose supra-optimal concentrations of heavy metals such as cadmium that might affect enzyme functions and metabolic networks in plants. As a precursor for phytochelatin, the principal metal-binding agent in plants, glutathione is considered a vital component for the detoxification of heavy metals [PMID 16594069] [PMID 11402187]. About the pathway: The biosynthesis of glutathione is universally catalyzed in all organisms by two enzymes, glutamate-cysteine ligase [PMID 7937837] [PMID 15180996] regarded as the rate-limiting step of the pathway [PMID 1112810] and glutathione synthetase [PMID 8612643] [PMID 8914526] [PMID 15302873]. Those two steps comprise the conversion of L- glutamate, L-cysteine, glycine and 2 ATP to glutathione. The regulation of the plant enzymes is unlike those reported from other eucaryotes. For the glutamate-cysteine ligase a conformational change has been observed as means to modify enzyme activities in response to redox conditions. That differs from mammalian enzymes that regulate activity through a regulatory subunit of the enzyme [PMID 15180996].

Reaction steps:
1. L-glutamate + L-cysteine + ATP => γ-L-glutamyl-L-cysteine + ADP + phosphate + H+ (EC 6.3.2.2; GLUTCYSLIG-RXN)
   enzyme: glutamate-cysteine ligase [Arabidopsis thaliana], encoded by AT4G23100; located in chloroplast, chloroplast stroma; evidence: PMID 15180996, 7937837, 1112810. Note: The enzyme catalyzing the first step in the glutathione biosynthesis, i.e. glutamate-cysteine ligase has been isolated from Arabidopsis thaliana [PMID 7937837]. This step has been discussed as the rate-limiting step of the glutathione biosynthesis. The protein was recombinant expressed in E. coli and its molecular function of catalyzing the ATP-dependent formation of the dipeptide γ-glutamylcysteine from cysteine and glutamate demonstrated. The kinetic mechanism of the reaction has been described to fit a ter-reactant kinetic mechanism displaying a preferred order of substrate addition. The regulation of the enzyme appears to differ from other related eukaryotic enzymes as it undergoes a conformational change that causes modified activities in response to redox conditions and is not associated with a regulatory subunit being reported from mammalian enzymes.
   enzyme: gamma-glutamylcysteine synthetase [Lotus japonicus], encoded by ECS
2. glycine + γ-L-glutamyl-L-cysteine + ATP => glutathione + ADP + phosphate + H+ (EC 6.3.2.3; GLUTATHIONE-SYN-RXN)
   enzyme: glutathione synthetase [Arabidopsis thaliana], encoded by AT5G27380; located in cytosol, chloroplast; evidence: PMID 8612643, 8914526, 15302873, 15610346, 18088327. Note: The enzyme catalyzing the second and final step in the glutathione biosynthesis, i.e. glutathione synthetase has been isolated and characterized from Arabidopsis thaliana. Glutathione synthetase is a physiological dimer and catalyzes the ATP-dependent conversion of L-γ-glutamylcysteine to glutathione. The reaction mechanism was found to follow a random ter-reactant kinetic with a preferred ordered pathway. The molecular function was confirmed by expressing and characterizing the recombinant protein in E. coli and by functional complementation of glutathione synthase deficient Saccharomyces cerevisiae and fission yeast (Schizosaccharomyces pombe). Although this enzyme can be detected in the chloroplast, it seems to be primarily located in the cytoplasm. And there is evidence that normal plant development can occur when GSH synthesis is limited to the cytosol.

Genes (3): AT4G23100, ECS, AT5G27380
